A human signalling or metabolic network element (an asterisk marks a variant)

Definition
(MYC*+MAX) => (CCND+CDK4/6) -> RB1 // E2F

Steps
1. (MYC*+MAX) induces expression of (CCND+CDK4/6) ((CCND1, CCND2, CCND3)+(CDK4, CDK6)).
2. (CCND+CDK4/6) acts upstream of RB1.
3. RB1 has lost its interaction with E2F (E2F1, E2F2, E2F3).

Variants
  4609v1 (MYC*)  MYC amplification

Genes
  MYC; MYC proto-oncogene, bHLH transcription factor (GeneID 4609)
  MAX; MYC associated factor X (GeneID 4149)
  CCND1; cyclin D1 (GeneID 595)
  CCND2; cyclin D2 (GeneID 894)
  CCND3; cyclin D3 (GeneID 896)
  CDK4; cyclin dependent kinase 4 (GeneID 1019)
  CDK6; cyclin dependent kinase 6 (GeneID 1021)
  RB1; RB transcriptional corepressor 1 (GeneID 5925)
  E2F1; E2F transcription factor 1 (GeneID 1869)
  E2F2; E2F transcription factor 2 (GeneID 1870)
  E2F3; E2F transcription factor 3 (GeneID 1871)

Name of this network: Amplified MYC to cell cycle G1/S
KEGG network element N00089, Homo sapiens
Type: Variant

Network maps
  Small cell lung cancer (nt06267)
  Cell cycle (cancer) (nt06230)

Pathways
  Small cell lung cancer (hsa05222)

Diseases
  Small cell lung cancer (H00013)

References
  Osada H and Takahashi T. Genetic alterations of multiple tumor suppressors and oncogenes in the carcinogenesis and progression of lung cancer. Oncogene 21:7421-34 (2002) doi:10.1038/sj.onc.1205802
